Pathway figure: Biosynthetic pathway of Cannabis (Cannabis sativa L.) cannabinoids
Paper: Cannabinomics: Application of Metabolomics in Cannabis (Cannabis sativa L.) Research and Development. Konstantinos A. Aliferis, et al. Front Plant Sci. 2020;11:554. PMC7225349, F5
